TBRG1
Organism: Homo sapiens
Identifier: Q3YBR2
Protein name: Transforming growth factor beta regulator 1

Regulation collected from pathway and interaction resources:
- Binding partners, no direction known: ZMYND19 [HINT, HuRI, IntAct; PMID 33961781, 32296183]

Intercellular roles and location: intracellular